Caption: The starch and sucrose metabolic pathway in A. chinensis tetraploid plants treated with cold. Note: red box, up-regulated genes; green box, down-regulated genes; blue box, both.
Paper: Transcriptome Analysis of Low-Temperature-Treated Tetraploid Yellow Actinidia chinensis Planch. Tissue Culture Plantlets. Yipei Li, et al. Life (Basel). 2022 Oct;12(10):1573. PMC9604649, F5
Pathway figure: Transcriptome Analysis of Low-Temperature-Treated Tetraploid Yellow Actinidia chinensis Planch. Tissue Culture Plantlets
